Caption: Plants and animals employ distinct pathways for the synthesis of l-ascorbic acid. The pathway in animals is represented by reactions 1-8 whereas the pathways in plants are represented by reactions 9–24. Enzymes catalyzing the reactions are: 1, phosphoglucomutase; 2, UDP-glucose pyrophosphorylase; 3, UDP-glucose dehydrogenase; 4, glucuronate-1-phosphate uridylyltransferase; 5, glucuronate 1-kinase; 6, glucuronate reductase; 7, aldonolactonase (gluconolactonase); 8, gulono-1,4-lactone oxidase or dehydrogenase; 9, glucose-6-phosphate isomerase; 10, mannose-6-phosphate isomerase; 11, phosphomannose mutase; 12, GDP-mannose pyrophosphorylase (mannose-1-phosphate guanylyltransferase) (VTC1); 13, GDP-mannose-3′,5′-epimerase; 14, GDP-l-galactose phosphorylase (VTC2 and VTC5); 15, l-galactose-1-phosphate phosphatase (VTC4); 16, l-galactose dehydrogenase; 17, l-galactono-1,4-lactone dehydrogenase; 18, methylesterase; 19, d-galacturonate reductase; 20, aldonolactonase; 21, phosphodiesterase; 22, sugar phosphatase; 23, l-gulose dehydrogenase; 24, myo-inositol oxygenase.
Paper: Increasing Vitamin C Content in Plant Foods to Improve Their Nutritional Value—Successes and Challenges. Daniel R. Gallie. Nutrients. 2013 Sep;5(9):3424-3446. PMC3798912, F1
Pathway figure: Plants and animals employ distinct pathways for the synthesis of l-ascorbic acid
